voxelotor
Homo sapiens, Comparative Toxicogenomics Database, MeSH C000628792

Voxelotor binds to protein:
- HBB (PMID 33602029)

Interactions in context:
- [voxelotor binds to and affects the folding of and results in increased stability of HBB protein] promotes the reaction [HBB protein binds to Oxygen] (PMID 33489427)
- voxelotor binds to and affects the folding of HBB protein mutant form (PMID 30655275)
- [voxelotor binds to and affects the folding of HBB protein mutant form] promotes the reaction [HBB protein mutant form binds to Oxygen] (PMID 30655275)
- voxelotor inhibits the reaction [HBB protein mutant form binds to HBB protein mutant form] (PMID 32142671, 33489427)
